Organism: Homo sapiens
Source: UniProt tissue, tissue

Members (2):
1. FNDC3B, RARRES2

Category: White adipose tissue (WAT)